Ortholog: vanadium nitrogenase iron protein
KEGG ortholog K22899
Symbol: vnfH

[Reactions catalysed]
- 12 Reduced ferredoxin + 12 H+ + Nitrogen + 40 ATP + 40 H2O <=> 12 Oxidized ferredoxin + 3 Hydrogen + 2 Ammonia + 40 ADP + 40 Orthophosphate (R12084)

[Pathways]
- Nitrogen metabolism (map00910)
- Metabolic pathways (map01100)
- Nitrogen cycle (map01310)

[Modules]
- Nitrogen fixation, nitrogen => ammonia (M00175)
- Nitrogen cycle (M01069)

[Cross-references]
- COG: COG1348

[References]
- Joerger RD et al. Nucleotide sequences and mutational analysis of the structural genes for nitrogenase 2 of Azotobacter vinelandii. J Bacteriol 172:3400-8 (1990) PMID:2345152
